# short-chain primary fatty alcohol

SwissLipids class SLM:000782290.
Parent class: Fatty alcohols
Formula: CH3OR
SMILES: C(O)*
ChEBI: CHEBI:157770
Lipid structures in the class: 2